Reaction: 2-Hydroxyisophthalic acid <-> CO2 + Salicylate (SABIO-RK)
Pathways: Microbial metabolism in diverse environments; Naphthalene degradation
KEGG Reaction: R06925